A KEGG ortholog group

Reactions catalysed
* CMP-N-acetylneuraminate + Tn antigen <=> CMP + Sialyl-Tn antigen (R05911)
* CMP-N-acetylneuraminate + Sialyl T antigen <=> CMP + G00027 (R05914)
* CMP-N-acetylneuraminate + Thomsen-Friedenreich antigen <=> CMP + G10794 (R12704)

Pathways
* Mucin type O-glycan biosynthesis (map00512)
* Metabolic pathways (map01100)

Functional classification
* KEGG Orthology (KO) > Brite Hierarchies > Protein families: metabolism > Glycosyltransferases
* Enzymes > 2. Transferases > 2.4  Glycosyltransferases > 2.4.3  Sialyltransferases > 2.4.3.3  alpha-N-acetylgalactosaminide alpha-2,6-sialyltransferase
* Glycosyltransferases > Terminal extension > Sialyltransferase
* Glycosyltransferase reactions [br08203.html] > Sialyltransferase reactions

Name of this ortholog: alpha-N-acetylgalactosaminide alpha-2,6-sialyltransferase (sialyltransferase 7A)
KEGG ortholog K03479
Symbol: ST6GALNAC1
EC: 2.4.3.3

Genes in model organisms
* Homo sapiens (human): ST6GALNAC1
* Mus musculus (house mouse): St6galnac1
* Rattus norvegicus (rat): St6galnac1
* Danio rerio (zebrafish): st6galnac1.1, st6galnac1.2

Cross-references
* GO: 0001665
* CAZy: GT29

References
* Kurosawa N et al. Molecular cloning and genomic analysis of mouse GalNAc alpha2, 6-sialyltransferase (ST6GalNAc I). J Biochem 127:845-54 (2000) doi:10.1093/oxfordjournals.jbchem.a022678
